Organism: Escherichia coli K-12
EC: 3.1.3.6; 3.1.4.16

Reactions catalysed
Uridine 2',3'-cyclic phosphate  + Water => Hydrogen Ion + 3'-UMP
3'-UMP + Water => Uridine + Phosphate

Function
Involved in hydrolase activity. This bifunctional enzyme catalyzes two consecutive reactions during ribonucleic acid degradation. Converts a 2',3'- cyclic nucleotide to a 3'-nucleotide and then the 3'-nucleotide to the corresponding nucleoside and phosphate.

Enzyme or complex: 2'3' cyclic nucleotide phosphodiesterase/3' nucleotidase (2',3'-cyclic-nucleotide 2'-phosphodiesterase/3'-nucleotidase, cpdB, UniProt P08331)